# HLA-E
Organism: Homo sapiens
Protein name: HLA class I histocompatibility antigen, alpha chain E

Receptors in cell-cell communication lists:
- KLRC1 (NKG2-A/NKG2-B type II integral membrane protein): listed by CellChatDB (via LIANA), CellChatDB v2, CellPhoneDB (via LIANA), CellPhoneDB v5, CellTalkDB, ConnectomeDB2025, LRdb, NicheNet v1, NicheNet v2, OmniPath ligrecextra, Ramilowski 2015, connectomeDB2020, iTALK; MHC-I signalling; cell-cell contact; Signaling by HLA; ligand-receptor; plasma membrane ligand; literature supported; stimulation; PMID 24223577, 9486650, 15728498, 18332182, 18448674
- KLRC2 (NKG2-C type II integral membrane protein): listed by CellChatDB (via LIANA), CellChatDB v2, CellPhoneDB (via LIANA), CellPhoneDB v5, CellTalkDB, ConnectomeDB2025, LRdb, NicheNet v1, NicheNet v2, OmniPath ligrecextra, Ramilowski 2015, connectomeDB2020, iTALK; MHC-I signalling; cell-cell contact; Signaling by HLA; ligand-receptor; plasma membrane ligand; literature supported; stimulation; PMID 26697006, 9486650, 9103421, 15728498
- KLRK1 (NKG2-D type II integral membrane protein): listed by CellChatDB (via LIANA), CellChatDB v2, CellPhoneDB (via LIANA), CellPhoneDB v5, CellTalkDB, Cellinker (via LIANA), LIANA consensus, NicheNet v1, NicheNet v2, OmniPath ligrecextra, connectomeDB2020; MHC-I signalling; cell-cell contact; Signaling by HLA; ligand-receptor; plasma membrane ligand; predicted; PMID 28484462, 24223577, 9486650, 14734748, 9815261, 9886400
- KLRD1 (Natural killer cells antigen CD94): listed by Baccin 2019 (via LIANA), CellTalkDB, ConnectomeDB2025, LRdb, NicheNet v1, NicheNet v2, OmniPath ligrecextra, Ramilowski 2015, connectomeDB2020, iTALK; plasma membrane ligand; literature supported; stimulation; PMID 9486650, 14734748, 9815261, 9886400, 18448674, 16189514, 18332182, 18083576
- CD8A (T-cell surface glycoprotein CD8 alpha chain): listed by CellChatDB (via LIANA), CellChatDB v2, ConnectomeDB2025, LIANA consensus, NicheNet v1, NicheNet v2, OmniPath ligrecextra; MHC-I signalling; cell-cell contact; KEGG: hsa04514; predicted; stimulation; PMID 10809759
- KIR3DL1 (Killer cell immunoglobulin-like receptor 3DL1): listed by CellTalkDB, LIANA consensus, LRdb, OmniPath ligrecextra, Ramilowski 2015, iTALK; putative; stimulation; PMID 32196115
- KLRC1+KLRD1: listed by CellChatDB (via LIANA), CellPhoneDB (via LIANA), Cellinker (via LIANA), ICELLNET (via LIANA), LIANA consensus, OmniPath ligrecextra; PMID 9486650, 24223577, 28484462, 11513152, 15771571, 15728498, 20567250
- KLRC2+KLRD1: listed by CellChatDB (via LIANA), CellPhoneDB (via LIANA), Cellinker (via LIANA), LIANA consensus, OmniPath ligrecextra; PMID 9486650, 24223577, 28484462, 15771571, 15728498
- KLRC3+KLRD1: listed by CellChatDB (via LIANA), CellPhoneDB (via LIANA), Cellinker (via LIANA), LIANA consensus, OmniPath ligrecextra; PMID 9486650, 24223577, 28484462, 15728498
- CD8B (T-cell surface glycoprotein CD8 beta chain): listed by CellChatDB (via LIANA), CellChatDB v2, LIANA consensus, OmniPath ligrecextra; MHC-I signalling; cell-cell contact; KEGG: hsa04514; stimulation
- CD8B2 (T-cell surface glycoprotein CD8 beta-2 chain): listed by CellChatDB (via LIANA), CellChatDB v2, LIANA consensus, OmniPath ligrecextra; MHC-I signalling; cell-cell contact; KEGG: hsa04514
- SLC16A4 (Probable monocarboxylate transporter 5): listed by LRdb, OmniPath ligrecextra, Ramilowski 2015, iTALK; putative
- KLRD1+KLRC1: listed by CellChatDB v2, CellPhoneDB v5, ICELLNET v2; MHC-I signalling; cell-cell contact; Signaling by HLA; ligand-receptor; HLA recognition; PMID 28484462, 15771571, 20567250, 11513152
- KLRD1+KLRC2: listed by CellChatDB v2, CellPhoneDB v5, ICELLNET v2; MHC-I signalling; cell-cell contact; Signaling by HLA; ligand-receptor; HLA recognition; PMID 28484462, 15771571, 9486650
- VSIR (V-type immunoglobulin domain-containing suppressor of T-cell activation): listed by CellPhoneDB v5, ICELLNET v2, OmniPath ligrecextra; ligand-receptor; HLA recognition; PMID 35922511
- KLRC3 (NKG2-E type II integral membrane protein): listed by ConnectomeDB2025, NicheNet v2; PMID 15728498
- KLRD1+KLRC3: listed by CellChatDB v2, CellPhoneDB v5; MHC-I signalling; cell-cell contact; Signaling by HLA; ligand-receptor; PMID 28484462
- EPHB4 (Ephrin type-B receptor 4): listed by NicheNet v1; predicted
- ITGA6 (Integrin alpha-6): listed by NicheNet v1; predicted
- PLXNA3 (Plexin-A3): listed by NicheNet v1; predicted
- PLXNB2 (Plexin-B2): listed by NicheNet v1; predicted